One subsystem of OptFlux repository model iVS941, a genome-scale metabolic model of Methanosarcina acetivorans C2A: 5 reactions and 15 genes.
The model file names no subsystems; reactions are grouped by the subsystem or pathway that their identifiers have in BiGG, VMH, KEGG or MetaCyc, so a group may be only a fragment of its pathway.

reaction | equation | compartment | EC | gene rule | PMID
cob I yrinic acid a c diamide adenosyltransferase | ATP + Cob I yrinate a c diamide + H => Adenosyl cobyrinate diamide + Inorganic triphosphate | cytosol | 2.5.1.17 | MA_RS10825 [MA2084] | -
Cytochrome c apocytochrome c lyase | Cytochrome c <=> Apocytochrome c C4H6N2O2SR2 2 + Heme | cytosol | - | MA_RS07200 [MA1389] | -
Protoporphyrinogen IX oxygen oxidoreductase | 2 Protoporphyrinogen IX + 3 O2 <=> 2 Protoporphyrin + 6 H2O | cytosol | - | MA_RS15555 [MA2968] | -
Mg protoporphyrin IX magnesium lyase | ATP + H2O + magnesium + Protoporphyrin <=> ADP + 3 H + Magnesium protoporphyrin + Phosphate | cytosol | 6.6.1.1 | MA_RS04565 [MA0877] or MA_RS01830 [MA0346] or MA_RS01840 [MA0348] or MA_RS02010 [MA0383] or cobN [MA0384] or cobN [MA0385] or MA_RS02030 [MA0386] or cobN [MA0872] or cobN [MA0882] or MA_RS22425 [MA4295] or MA_RS23120 [MA4424] or MA_RS24220 [MA4643] | -
Bilirubin beta diglucuronide glucuronosohydrolase | Bilirubin beta diglucuronide + 2 H2O + 6 H <=> D Urobilinogen + 2 D Glucuronate | cytosol | - | dusB [MA0035] or MA_RS22855 [MA4370] or MA_RS22860 [MA4371] | -

Subsystem: Porphyrin and chlorophyll metabolism